AGAP4 (Homo sapiens): relations recorded in Comparative Toxicogenomics Database
Gene-to-gene relations here were derived automatically, often by joining two papers through a shared chemical. They need not mean that one gene acts on the other.

AGAP4 has its expression controlled by ESR2 [PMID 20404318].
AGAP4 is affected by 17beta-estradiol [PMID 20404318, 31614463]; Lactic Acid [PMID 30851411]; Vitamin E [PMID 19244175]; atrazine [PMID 22378314]; bisphenol A [PMID 36232920]; cadmium atom [PMID 24376830]; dimethyl sulfoxide [PMID 24834073]; levonorgestrel [PMID 19074003]; testosterone undecanoate [PMID 19074003]; trichostatin A [PMID 24935251]; triclosan [PMID 30510588]; valproic acid [PMID 24383497].